Terpenoid biosynthesis in Sorangium cellulosum (strain So ce56) (Polyangium cellulosum (strain So ce56))

Class: Secondary metabolite biosynthesis

Member: (+)-eremophilene synthase, gene geoA (sce8552), UniProt A9FZ87, EC 4.2.3.164
  (2E,6E)-farnesyl diphosphate = (+)-eremophilene + diphosphate [RHEA:52804] PMID:25504914
  Cofactors: Mg(2+)
  Evidence for the pathway: curator inference (PMID:25504914)
